KPNA3: innate immunity interactions
Curated in InnateDB. Organism: Homo sapiens.

- KPNA3 physically interacts with IRF9 (physical interaction). gst pull down, PMID 15175343
- WAS interacts with KPNA3 (physical association). coimmunoprecipitation, epithelial cell, cervical carcinoma cell, PMID 24872192